Pathway figure: Genomic and Metabolomic Analyses of the Marine Fungus Emericellopsis cladophorae: Insights into Saltwater Adaptability Mechanisms and Its Biosynthetic Potential
Paper: Genomic and Metabolomic Analyses of the Marine Fungus Emericellopsis cladophorae: Insights into Saltwater Adaptability Mechanisms and Its Biosynthetic Potential. Micael F. M. Gonçalves, et al. J Fungi (Basel). 2022 Jan;8(1):31. PMC8780691, F3
Automatic matches of the figure's words to Homo sapiens gene names (unchecked): CDC42, GPD1

Caption: Model illustrating the high-osmolarity glycerol (HOG)—mitogen-activated protein kinase (MAPK) pathway in Emericellopsis cladophorae MUM 19.33, based on the Saccharomyces cerevisiae HOG-MAPK pathway. Genes that were detected are highlighted in blue. Arrows indicate possible connections. The figure was created with BioRender.com (accessed on 23 September 2021).
